PICK1-GRIP1-GLUR2 complex

Organism: Homo sapiens

Subunits:
Glutamate receptor 2 (GRIA2, UniProt P42262). Ionotropic glutamate receptor. L-glutamate acts as an excitatory neurotransmitter at many synapses in the central nervous system. Binding of the excitatory neurotransmitter L- glutamate induces a conformation change, leading to the opening of the cation channel, and thereby converts the chemical signal to an electrical impulse. The receptor then desensitizes rapidly and enters a transient inactive state, characterized by the presence of bound agonist
Glutamate receptor-interacting protein 1 (GRIP1, UniProt Q9Y3R0). May play a role as a localized scaffold for the assembly of a multiprotein signaling complex and as mediator of the trafficking of its binding partners at specific subcellular location in neurons.
PRKCA-binding protein (PICK1, UniProt Q9NRD5). Probable adapter protein that bind to and organize the subcellular localization of a variety of membrane proteins containing some PDZ recognition sequence. Involved in the clustering of various receptors, possibly by acting at the receptor internalization level. May be regulated upon PRKCA activation. May regulate ACCN3-ACCN2 heteromeric cation channel